# Protein tyrosine phosphatase domain-containing protein 1 (gene PTPDC1, UniProt A2A3K4, HMDBP10090, locus 9q22.32)

Organism: Homo sapiens
Type: enzyme
EC: 3.1.3.-
Location: Cytoplasmic
General function: Involved in phosphatase activity
Domains: DSPc (PF00782)

## Associated metabolites
Phosphate; Water

## Gene Ontology
Function: protein tyrosine/serine/threonine phosphatase activity; hydrolase activity; phosphoric ester hydrolase activity; phosphatase activity; catalytic activity; phosphoprotein phosphatase activity; protein tyrosine phosphatase activity; hydrolase activity, acting on ester bonds
Process: metabolic process; cellular metabolic process; phosphorus metabolic process; phosphate metabolic process; dephosphorylation; protein amino acid dephosphorylation

## References
PMID 14702039, PMID 15489334, PMID 15164053